Organism: Taeniopygia guttata (Zebra finch) (Poephila guttata)

Member: Polypeptide N-acetylgalactosaminyltransferase 3, gene GALNT3, UniProt H0ZAB5, EC 2.4.1.41
  L-seryl-[protein] + UDP-N-acetyl-alpha-D-galactosamine = a 3-O-[N-acetyl-alpha-D-galactosaminyl]-L-seryl-[protein] + UDP + H(+) [RHEA:23956]
  L-threonyl-[protein] + UDP-N-acetyl-alpha-D-galactosamine = a 3-O-[N-acetyl-alpha-D-galactosaminyl]-L-threonyl-[protein] + UDP + H(+) [RHEA:52424] PMID:31932717
  Cofactors: Mn(2+)
  Location: Golgi apparatus, Golgi stack membrane; Single-pass type II membrane protein

Pathway: protein glycosylation (protein modification) in Taeniopygia guttata (Zebra finch) (Poephila guttata).
